(7Z,10Z,13Z,16Z)-Docosatetraenoyl-CoA (cpd14891) in ModelSEED biochemistry

formula C43H66N7O17P3S, charge -4, mass 1078.0; SMILES CCCCC/C=C\C/C=C\C/C=C\C/C=C\CCCCCC(=O)SCCNC(=O)CCNC(=O)[C@H](O)C(C)(C)COP(=O)([O-])OP(=O)([O-])OC[C@H]1O[C@@H](n2cnc3c(N)ncnc32)[C@H](O)[C@@H]1OP(=O)([O-])[O-]; InChIKey LVXQCHCSSLFKLO-KPOVBLHLSA-J

Synonyms: (7Z,10Z,13Z,16Z)-docosa-7,10,13,16-tetraenoyl-CoA; (7Z,10Z,13Z,16Z)-docosatetraenoyl-coenzyme A; (7Z,10Z,13Z,16Z)-docosatetraenoyl-coenzyme A(4-); 22:4(n-6); 3'-phosphonatoadenosine 5'-{3-[(3R)-4-({3-[(2-{[(7Z,10Z,13Z,16Z)-docosa-7,10,13,16-tetraenoyl]sulfanyl}ethyl)amino]-3-oxopropyl}amino)-3-hydroxy-2,2-dimethyl-4-oxobutyl] diphosphate}; adrenoyl-CoA; docosatetraenoyl-CoA

KEGG C16170; MetaCyc CPD-17323; ChEBI 73856; BiGG adrncoa

Formed in:
- NADPH + H+ + (2E,7Z,10Z,13Z,16Z)-docosa-2,7,10,13,16-pentaenoyl-CoA => NADP + (7Z,10Z,13Z,16Z)-Docosatetraenoyl-CoA (rxn41107, EC 1.3.1.93)
Consumed in:
- H2O + (7Z,10Z,13Z,16Z)-Docosatetraenoyl-CoA => CoA + H+ + Adrenic acid (rxn11726, EC 3.1.2.-)
- O2 + 2 H+ + (7Z,10Z,13Z,16Z)-Docosatetraenoyl-CoA + 2 FERROCYTOCHROME-B5 <=> 2 H2O + (4Z,7Z,10Z,13Z,16Z)-Docosapentaenoyl-CoA + 2 FERRICYTOCHROME-B5 (rxn40842)
- H+ + Malonyl-CoA + (7Z,10Z,13Z,16Z)-Docosatetraenoyl-CoA <=> CoA + CO2 + (9Z,12Z,15Z,18Z)-3-oxotetracosa-9,12,15,18-tetraenoyl-CoA (rxn47640)
- O2 + 2 H+ + (7Z,10Z,13Z,16Z)-Docosatetraenoyl-CoA + Donor-H2 <=> 2 H2O + (4Z,7Z,10Z,13Z,16Z)-Docosapentaenoyl-CoA + Sulfur-Acceptors (rxn51033)
- O2 + 2 H+ + (7Z,10Z,13Z,16Z)-Docosatetraenoyl-CoA + 2 Fe(II)-[cytochrome b5] <=> 2 H2O + (7Z,10Z,13Z,16Z,19Z)-Docosapentaenoyl-CoA + 2 Fe(III)-[cytochrome b5] (rxn51171)
- O2 + 2 H+ + (7Z,10Z,13Z,16Z)-Docosatetraenoyl-CoA + 2 Fe(II)-[cytochrome b5] <=> 2 H2O + (4Z,7Z,10Z,13Z,16Z)-Docosapentaenoyl-CoA + 2 Fe(III)-[cytochrome b5] (rxn55507)